Organism: Vibrio cholerae serotype O1 (strain ATCC 39541 / Classical Ogawa 395 / O395)

Member: 3-ketoacyl-CoA thiolase, gene fadA (VC0395_A2533), UniProt A5F464, EC 2.3.1.16
  an acyl-CoA + acetyl-CoA = a 3-oxoacyl-CoA + CoA [RHEA:21564]
  Location: Cytoplasm
  Evidence for the pathway: by sequence model
Member: Fatty acid oxidation complex subunit alpha, gene fadB (VC0395_A2534), UniProt A5F465, EC 4.2.1.17, 5.1.2.3, 5.3.3.8, 1.1.1.35
  a (3S)-3-hydroxyacyl-CoA + NAD(+) = a 3-oxoacyl-CoA + NADH + H(+) [RHEA:22432]
  a (3S)-3-hydroxyacyl-CoA = a (2E)-enoyl-CoA + H2O [RHEA:16105]
  a 4-saturated-(3S)-3-hydroxyacyl-CoA = a (3E)-enoyl-CoA + H2O [RHEA:20724]
  (3S)-3-hydroxybutanoyl-CoA = (3R)-3-hydroxybutanoyl-CoA [RHEA:21760]
  a (3Z)-enoyl-CoA = a 4-saturated (2E)-enoyl-CoA [RHEA:45900]
  a (3E)-enoyl-CoA = a 4-saturated (2E)-enoyl-CoA [RHEA:45228]
  Function: Involved in the aerobic and anaerobic degradation of long-chain fatty acids via beta-oxidation cycle. Catalyzes the formation of 3-oxoacyl-CoA from enoyl-CoA via L-3-hydroxyacyl-CoA. It can also use D-3-hydroxyacyl-CoA and cis-3-enoyl-CoA as substrate.
  Evidence for the pathway: by sequence model
Member: 3-ketoacyl-CoA thiolase, gene fadI (VC0395_A0564), UniProt A5F2P1, EC 2.3.1.16
  an acyl-CoA + acetyl-CoA = a 3-oxoacyl-CoA + CoA [RHEA:21564]
  Location: Cytoplasm
  Evidence for the pathway: by sequence model
Member: Fatty acid oxidation complex subunit alpha, gene fadJ (VC0395_A0565), UniProt A5F2P2, EC 4.2.1.17, 5.1.2.3, 1.1.1.35
  a (3S)-3-hydroxyacyl-CoA = a (2E)-enoyl-CoA + H2O [RHEA:16105]
  a 4-saturated-(3S)-3-hydroxyacyl-CoA = a (3E)-enoyl-CoA + H2O [RHEA:20724]
  a (3S)-3-hydroxyacyl-CoA + NAD(+) = a 3-oxoacyl-CoA + NADH + H(+) [RHEA:22432]
  (3S)-3-hydroxybutanoyl-CoA = (3R)-3-hydroxybutanoyl-CoA [RHEA:21760]
  Location: Cytoplasm
  Evidence for the pathway: by sequence model

Pathway: fatty acid beta-oxidation (lipid metabolism) in Vibrio cholerae serotype O1 (strain ATCC 39541 / Classical Ogawa 395 / O395).
